Data on one enzyme class from the literature (BRENDA) (part 6 of 6)
Reaction: Hydrolysis of proteins, including elastin, by preferential cleavage: -Ala-/- > -Val-/-
Substrates and products in Xenopus laevis: GLLVALGL + H2O -> GLLV + Ala + LGL [Fu 2018]; GLLVDLGL + H2O -> GLLV + Asp + LGL [Fu 2018]; GLLVMLGL + H2O -> GLLV + Met + LGL [Fu 2018]; GLLVRLGL + H2O -> GLLV + Arg + LGL [Fu 2018]; GLLVSLGL + H2O -> GLLV + Ser + LGL [Fu 2018]; GLLVWLGL + H2O -> GLLV + Trp + LGL [Fu 2018]; GRGVAGGRG + H2O -> GRGV + Ala + GGRG [Fu 2018]; GRGVSGGRG + H2O -> GRGV + Ser + GGRG [Fu 2018]; GRGVVVGRG + H2O -> GRGV + Val + Val + GRG [Fu 2018]; analysis of substrate and cleavage specificity of xPR-3 using elastase substrates, having Val, Ala, and Ile in the P1 position, determination of the extended cleavage specificity, overview. Xenopus PR-3 shows the best activity against the Ala substrate, lower activity on the Val, and similarly to human PR-3 no activity against the Ile substrate. MLDAMGSL and MLDTMGSL are poor substrates [Fu 2018]; VLLASEVL + H2O -> VLLA + SEVL [Fu 2018]; VLLFSEVL + H2O -> VLLF + SEVL [Fu 2018]; VLLISEVL + H2O -> VLLI + SEVL [Fu 2018]; VLLVSEVL + H2O -> VLLV + SEVL [Fu 2018]
Function in Xenopus laevis: evolution (presence of an elastase in Xenopus closely related to hPR-3 indicates a relatively early appearance of these enzymes during vertebrate evolution, sequence comparisons and phylogenetic analysis of the hematopoietic serine proteases, overview) [Fu 2018]
Stability in Xenopus laevis: the enzyme is instable in presence of SDS [Fu 2018]
Cloning in Xenopus laevis: recombinant expression of His6-tagged xPR-3 in HEK-293-EBNA cells using the episomal vector pCEPPu2 [Fu 2018]
Purification in Xenopus laevis: recombinant His6-tagged xPR-3 from HEK-293 EBNA and activation and tag cleavage via enterokinase [Fu 2018]
Substrates and products in Rattus norvegicus: p21 protein + H2O -> ? [Witko-Sarsat 2002]; Boc-Ala-Pro-Nva-thiobenzylester + H2O -> ? (pH 7.5, serine-protease activity of PR3) [Pederzoli 2005]; procaspase-3 + H2O -> ? (product: in vitro, purified PR3 cleaves procaspase-3 into an active 22 kDa fragment) [Pederzoli 2005]
Inhibitors (-) in Rattus norvegicus: benzyloxycarbonyl-Val-Ala-Asp-fluoromethyl ketone [Witko-Sarsat 2002]; lactacystin [Witko-Sarsat 2002]
Localisation in Rattus norvegicus: cytoplasmic vesicle [Witko-Sarsat 2002]; cytosol [Witko-Sarsat 2002]
Source tissue in Rattus norvegicus: basophilic leukemia cell line [Pederzoli 2005]
Variants in Rattus norvegicus: S203A (inactive) [Pederzoli 2005]
Cloning in Rattus norvegicus: recombinant PR3 expressed in RBL cells [Witko-Sarsat 2002]
Substrates and products in Hylobates pileatus: Abz-VADCADQ-(2,4-dinitrophenyl)ethylenediamine + H2O -> ? [Kuhl 2010]; Boc-Ala-Pro-Nva-4-chloro-thiobenzyl ester + H2O -> ? [Kuhl 2010]
Inhibitors (-) in Hylobates pileatus: alpha1-protease inhibitor (purified human alpha1-protease inhibitor inhibits gibbon PR3 and forms a covalently linked complex with it) [Kuhl 2010]; elafin (is inhibited by purified human elafin, a canonical low molecular weight inhibitor of human PR3) [Kuhl 2010]
Function in Hylobates pileatus: physiological function (gibbon PR3 shows an intermediate anti-neutrophil cytoplasmic antibody (cANCA) binding pattern, whereas some anti-PR3 mouse antibodies and some patient sera recognize the antigen. The cANCAs from Wegeners granulomatosis patients at least in part recognize similar surface structures as do mouse antibodies and compete with the binding of alpha1-protease inhibitor to PR3) [Kuhl 2010]
Source tissue in Hylobates pileatus: blood [Kuhl 2010]; neutrophil [Kuhl 2010]
Variants in Hylobates pileatus: V35M/S38AN/I38BP/Q74R/N113K/N159K/119-122QVAS (results in the gibbon proteinase 3 variant 2. Is no longer able to interact with the mouse antibodies 4A5 and WGM2, but retains its binding to CLB12.8) [Kuhl 2010]; V35M/S38AN/L39BP/Q74R (results in the gibbon proteinase 3 variant 1. The binding site for mouse antibody CLB12.8, but not that for MCPR3-2, is reconstituted. Binds also to mouse antibody 6A6. Like MCPR3-2, WGM3 binds neither to gibbon PR3 nor to the humanized gibbon proteinase 3 variant 1) [Kuhl 2010]
Cloning in Hylobates pileatus: granulocyte cDNA amplified, PCR fragment reamplified and cloned into pcDNA5/FRT. Human/gibbon chimeras performed by digestion of pcDNA5/FRT/PR3-H6 with BlpI and AgeI and exchange of the respective cDNA segments. Chemically synthesized 390-bp human PR3 fragment digested with PmlI/BlpI and cloned into the same sites of the pcDNA5/FRT/gPR3-H6 plasmid to reconstruct the human CLB12.8 epitope in gibbon PR3 (gibbon proteinase 3 variant 1). A further modification of this variant by replacing the A116 to Q119 tetrapeptide with the respective opossum residues Q-V-A-S. To this end, a DNA fragment chemically synthesized, digested with BlpI and BstEII, and subcloned into the same sites of the gPR3v1 plasmid. The two glycosylation sites Asn113 and Asn159 mutated to lysine residues in the gibbon proteinase 3 variant 2. Expression in Flp-in HEK293 cells [Kuhl 2010]
Purification in Hylobates pileatus: 6 x His-tagged proPR3 purified using affinity chromatography [Kuhl 2010]
Substrates and products in Candida albicans: casein + H2O -> ? [Borelli 2007]
Crystal structure in Candida albicans: Sap3 in a stable complex with pepstatin A and in the absence of an inhibitor, in the presence of Zn2+, to 1.9 and 2.2 A resolution. Inhibitor binding causes active site closure by the movement of a flap segment. Sap3 consists of the S2' binding site becoming channelshaped subsequent to the turn of the loop with residues 129135 [Borelli 2007]
Cloning in Candida albicans: expressed in Pichia pastoris [Borelli 2007]
Purification in Candida albicans: by anion-exchange chromatography and gel filtration [Borelli 2007]
Function in Macaca mulatta: physiological function (macaque PR3 shows nearly no reactivity to anti-neutrophil cytoplasmic antibodies (cANCAs)) [Kuhl 2010]
Source tissue in Macaca mulatta: blood [Kuhl 2010]; neutrophil [Kuhl 2010]
Function in Pan troglodytes verus: physiological function (almost complete absence of anti-neutrophil cytoplasmic antibody (cANCA) binding to rhesus monkey PR3) [Kuhl 2010]
Source tissue in Pan troglodytes verus: blood [Kuhl 2010]; neutrophil [Kuhl 2010]

Enzyme: EC 3.4.21.76: Myeloblastin.
Protein in Xenopus laevis: studied in [Fu 2018]
Names used in Xenopus laevis: proteinase 3 [Fu 2018]; Xenopus PR3 [Fu 2018]; xPR-3 [Fu 2018]
Protein in Rattus norvegicus: rat [Witko-Sarsat 2002]; Q8K597 [Pederzoli 2005]; studied in [Hajjar 2007]
Names used in Rattus norvegicus: PR3 [Pederzoli 2005, Hajjar 2007]; proteinase 3 [Pederzoli 2005, Hajjar 2007]; Proteinase-3 [Pederzoli 2005]
Protein in Hylobates pileatus: studied in [Kuhl 2010]
Names used in Hylobates pileatus: PR3 [Kuhl 2010]; proteinase 3 [Kuhl 2010]
Protein in Candida albicans: studied in [Borelli 2007]
Names used in Candida albicans: SAP3 [Borelli 2007]; secreted aspartic proteinase 3 [Borelli 2007]
Protein in Macaca mulatta: studied in [Kuhl 2010]
Names used in Macaca mulatta: PR3 [Kuhl 2010]; proteinase 3 [Kuhl 2010]
Protein in Pan troglodytes verus: studied in [Kuhl 2010]
Names used in Pan troglodytes verus: PR3 [Kuhl 2010]; proteinase 3 [Kuhl 2010]

References:
[Witko-Sarsat 2002] Witko-Sarsat, V.; Canteloup, S.; Durant, S.; Desdouets, C.; Chabernaud, R.; Lemarchand, P.; Descamps-Latscha, B. Cleavage of p21waf1 by proteinase-3, a myeloid-specific serine protease, potentiates cell proliferation (2002), J. Biol. Chem., 277, 47338-47347.
[Pederzoli 2005] Pederzoli, M.; Kantari, C.; Gausson, V.; Moriceau, S.; Witko-Sarsat, V. Proteinase-3 induces procaspase-3 activation in the absence of apoptosis: potential role of this compartmentalized activation of membrane-associated procaspase-3 in neutrophils (2005), J. Immunol., 174, 6381-6390.
[Hajjar 2007] Hajjar, E.; Korkmaz, B.; Reuter, N. Differences in the substrate binding sites of murine and human proteinase 3 and neutrophil elastase (2007), FEBS Lett., 581, 5685-5690.
[Borelli 2007] Borelli, C.; Ruge, E.; Schaller, M.; Monod, M.; Korting, H.C.; Huber, R.; Maskos, K. The crystal structure of the secreted aspartic proteinase 3 from Candida albicans and its complex with pepstatin A (2007), Proteins, 68, 738-748.
[Kuhl 2010] Kuhl, A.; Korkmaz, B.; Utecht, B.; Kniepert, A.; Schoenermarck, U.; Specks, U.; Jenne, D.E. Mapping of conformational epitopes on human proteinase 3, the autoantigen of Wegener's granulomatosis (2010), J. Immunol., 185, 387-399.
[Fu 2018] Fu, Z.; Thorpe, M.; Akula, S.; Chahal, G.; Hellman, L.T. Extended cleavage specificity of human neutrophil elastase, human proteinase 3, and their distant ortholog clawed frog PR3 - three elastases with similar primary but different extended specificities and stability (2018), Front. Immunol., 9, 2387 .